Integrated scheme for MIF expression, signal transduction and regulation of glucocorticoid immunosuppression and cell survival
MIF, MIF Alleles, and Prospects for Therapeutic Intervention in Autoimmunity. Richard Bucala. J Clin Immunol. ;33(Suppl 1):72-78. PMC3548018, F2

Integrated scheme for MIF expression, signal transduction and regulation of glucocorticoid immunosuppression and cell survival. Toll-like receptor agonists stimulate MIF production in a MIF allele (CATT5-8)-dependent fashion [, , ] and overide glucocorticoid-induced expression of the inhibitor of κB (IκB) [, ]. MIF activates a multicomponent receptor comprising two transmembrane proteins: the CD74 ligand-binding protein and the CD44 signal transducer [, ]. MIF also activates CXCR2 and CXCR4 dependent chemotactic responses []. MIF signaling leads directly to the phosphorylation of the extracellular signal regulated kinase ½ (ERK1/2), with sustained phase activation mediated by a c-Jun activation domain binding protein-1 (Jab1) dependent pathway []. MIF signaling then upregulates cytoplasmic phospholipase A2 (cPLA2) activity, which is downregulated by glucocorticoids, leading to arachidonate production and prostaglandin E2 release []. Intracellular arachidonate increases the post-transcriptional stability of mRNAs for pro-inflammatory cytokines such as TNF by activating c-jun N-terminal kinase/stress-activated protein kinase (pJNK), which is suppressed by glucocorticoids. Finally, MIF inhibits glucocorticoid induction of MAPK phosphatase-1 (MPK-1), which downregulates the inflammatory response by dephosphorylating multiple MAPK family members. MKP-1 targets include MAP kinase-activated protein kinase 2, which mediates the degradation of pro-inflammatory mRNAs [, ]. NF-κB: nuclear factor kappa-light-chain-enhancer of activated B cells; COX-2: cyclooxygenase-2; GR: glucocorticoid receptor; PKA: protein kinase A

Automatic matches of the figure's words to Homo sapiens gene names (unchecked): TNF, MIF, CD74, CD44, CXCR2, CXCR4, SRC, MAPKAPK2
Automatic matches of the figure's words to Mus musculus gene names (unchecked): Tnf, Mif, Cd74, Cd44, Cxcr2, Cxcr4, Src, Mapkapk2
